# Androstenedione signalling
Organism: Mus musculus
Source: CellChatDB v2

Ligand -> receptor pairs (+ joins subunits):
Androstenedione (made or released through Cyp17a1) -> Ar (non-protein signaling)

Ligand-side genes: Cyp17a1 (Steroid 17-alpha-hydroxylase/17,20 lyase)
Receptor genes: Ar (Androgen receptor)